Dihydrolipoyl transacetylase E2 (Dihydrolipoyllysine-residue acetyltransferase component of pyruvate dehydrogenase complex, mitochondrial, DLAT, UniProt P10515)

Organism: Homo sapiens
EC: 2.3.1.12

Function:
The pyruvate dehydrogenase complex catalyzes the overall conversion of pyruvate to acetyl-CoA and CO(2), and thereby links the glycolytic pathway to the tricarboxylic cycle.

Reactions catalysed:
S-Acetyldihydrolipoamide-E + Coenzyme A => Dihydrolipoamide + Acetyl-CoA